Type: synthetic organic

Targets:
1. P2Y6 receptor [P2RY6] (antagonist, selective; pIC50 7.4; human; PMID 15081875)
2. P2Y6 receptor [P2ry6] (antagonist; pIC50 7.0; rat; PMID 15081875)

Ligand: MRS2578